LR1_test.ode (SBML model, repository matthiaskoenig/sbmlutils)

XPP model
This model was converted from XPP ode format to SBML using sbmlutils-0.1.5a6.
# Luo-Rudy phase 1 kinetics for cardiac action potential # Ref: Luo CH, Rudy T. Circ Res 1991;68:1501-1526 # Ref: Wu SN, Chinese J Physiol 2004;47:15-22
#Constant: number R=8314.0, Fara=96484.6, Temp=310.0, C=1.0
# Initial values initial V=-81.0, m=0.0, h=0.98, j=0.99, d=0.0, f=1.0, X=0.0, Cai=0.0002
# Value sof the model parameters param Nao=140.0, Nai=18.0, Ko=5.4, Ki=145.0, Cao=1.8 param g_Na=23.0, g_Kmax=0.282, g_Kp=0.0183, g_bl=0.03921, g_b=0.03921 param E_Na=54.4, E_b=-59.87, E_b1=-59.87, PR_NaK=0.01833 param period=500, iStim_mag=8.0, iStim_beg=20.0, iStim_dur=5.0
# Stimulus i_Stim= iStim_mag*(heav(mod(t,period)-iStim_beg)*heav((iStim_beg+iStim_dur)-mod(t,period)))
# Expressions E_K1= (ln((Ko / Ki)) * R * Temp / Fara) E_Kp= E_K1 E_K= (ln(((Ko + (PR_NaK * Nao)) / (Ki + (PR_NaK * Nai)))) * R * Temp / Fara) E_si= (7.7 - (13.0287 * ln(Cai))) alpha_m= (0.32 * (47.13 + V) / (1.0 - exp( - (0.1 * (47.13 + V))))) alpha_j= heav(-V-40)*(( - (127140.0 * exp((0.2444 * V))) - (3.474E-5 * exp( - (0.04391 * V)))) * (37.78 + V) / (1.0 + exp((0.311 * (79.23 + V))))) alpha_h=heav(-V-40)*(0.135 * exp( - (0.14705882352941177 * (80.0 + V)))) alpha_K1= (1.02 / (1.0 + exp((0.2385 * (-59.215 + V - E_K1))))) alpha_f= (0.012 * exp( - (0.0080 * (28.0 + V))) / (1.0 + exp((0.15 * (28.0 + V))))) alpha_d= (0.095 * exp( - (0.01 * (-5.0 + V))) / (1.0 + exp( - (0.072 * (-5.0 + V))))) alpha_X= (5.0E-4 * exp((0.083 * (50.0 + V))) / (1.0 + exp((0.057 * (50.0 + V))))) Xi=heav(V+100)*((2.837 * (-1.0 + exp((0.04 * (77.0 + V)))) / ((77.0 + V) * exp((0.04 * (35.0 + V)))))) beta_m= (0.08 * exp( - (0.09090909090909091 * V))) beta_j= heav(-V-40)*((0.1212 * exp( - (0.01052 * V)) / (1.0 + exp( - (0.1378 * (40.14 + V)))))) + heav(V+40)*((0.3 * exp( - (2.535E-7 * V)) / (1.0 + exp( - (0.1 * (32.0 + V)))))) beta_h= heav(-V-40)*((((3.56 * exp((0.079 * V))) + (310000.0 * exp((0.35 * V)))))) + heav(V+40)*((1 / (0.13 * (1.0 + exp( - (0.0900900900900901 * (10.66 + V))))))) beta_f= (0.0065 * exp( - (0.02 * (30.0 + V))) / (1.0 + exp( - (0.2 * (30.0 + V))))) Kp= (1.0 / (1.0 + exp((0.16722408026755853 * (7.488 - V))))) beta_d= (0.07 * exp( - (0.017 * (44.0 + V))) / (1.0 + exp((0.05 * (44.0 + V))))) beta_K1= (((0.49124 * exp((0.08032 * (5.476 - E_K1 + V)))) + exp((0.06175 * (V - (594.31 + E_K1))))) / (1.0 + exp( - (0.5143 * (4.753 + V - E_K1))))) K1_inf= (alpha_K1 / (alpha_K1 + beta_K1)) beta_X= (0.0013 * exp( - (0.06 * (20.0 + V))) / (1.0 + exp( - (0.04 * (20.0 + V))))) g_K= (g_Kmax *(0.18518518518518517 * Ko)^0.5) g_K1= (0.6047 * (0.18518518518518517 * Ko)^0.5)
i_Na= (g_Na * m^3 * h * j * (V - E_Na)) i_si= (0.09 * d * f * (V - E_si)) i_K= (g_K * X * Xi * (V - E_K)) i_K1= (g_K1 * K1_inf * (V - E_K1)) i_Kp= (g_Kp * Kp * (V - E_Kp)) i_b= (g_b * (V - E_b))
# Differential equations V'= - ((-i_Stim + i_Na + i_si + i_K + i_K1 + i_Kp + i_b) / C) m'= ((alpha_m * (1.0 - m)) - (beta_m * m)) h'= ((alpha_h * (1.0 - h)) - (beta_h * h)) j'= ((alpha_j * (1.0 - j)) - (beta_j * j)) d'= ((alpha_d * (1.0 - d)) - (beta_d * d)) f'= ((alpha_f * (1.0 - f)) - (beta_f * f)) X'= ((alpha_X * (1.0 - X)) - (beta_X * X)) Cai'= ( - (1.0E-4 * i_si) + (0.07 * (1.0E-4 - Cai)))
aux iapp=i_Stim aux ina=I_Na aux isi=i_si aux ik=i_K aux ik1=i_K1 aux ikp=i_Kp aux iktot=i_K+i_K1+i_Kp
# Numerical and plotting parameters for xpp @ maxstor=1000000, total=1000, bounds=100000, total=2000, xp=t, yp=V, xlo=0, xhi=2000, ylo=-100, yhi=60 @ meth=Euler, dt=0.01
done
This file has been produced by sbmlutils.
Copyright © 2017 Matthias Koenig
Redistribution and use of any part of this model, with or without modification, are permitted provided that the following conditions are met:
Redistributions of this SBML file must retain the above copyright notice, this list of conditions and the following disclaimer.
Redistributions in a different form must reproduce the above copyright notice, this list of conditions and the following disclaimer in the documentation and/or other materials provided with the distribution.


Rules and equations
- d(v)/dt = -(-i_stim + i_na + i_si + i_k + i_k1 + i_kp + i_b) / c
- d(m)/dt = alpha_m * (1 - m) - beta_m * m
- d(h)/dt = alpha_h * (1 - h) - beta_h * h
- d(j)/dt = alpha_j * (1 - j) - beta_j * j
- d(d)/dt = alpha_d * (1 - d) - beta_d * d
- d(f)/dt = alpha_f * (1 - f) - beta_f * f
- d(x)/dt = alpha_x * (1 - x) - beta_x * x
- d(cai)/dt = -0.0001 * i_si + 0.07 * (0.0001 - cai)
- i_stim = istim_mag * heav(mod(t, period) - istim_beg) * heav(istim_beg + istim_dur - mod(t, period))
- e_k1 = ln(ko / ki) * r * temp / fara
- e_kp = e_k1
- e_k = ln((ko + pr_nak * nao) / (ki + pr_nak * nai)) * r * temp / fara
- e_si = 7.7 - 13.0287 * ln(cai)
- alpha_m = 0.32 * (47.13 + v) / (1 - exp(-0.1 * (47.13 + v)))
- alpha_j = heav(-v - 40) * (-127140 * exp(0.2444 * v) - 3.474e-05 * exp(-0.04391 * v)) * (37.78 + v) / (1 + exp(0.311 * (79.23 + v)))
- alpha_h = heav(-v - 40) * 0.135 * exp(-0.147059 * (80 + v))
- alpha_k1 = 1.02 / (1 + exp(0.2385 * (-59.215 + v - e_k1)))
- alpha_f = 0.012 * exp(-0.008 * (28 + v)) / (1 + exp(0.15 * (28 + v)))
- alpha_d = 0.095 * exp(-0.01 * (-5 + v)) / (1 + exp(-0.072 * (-5 + v)))
- alpha_x = 0.0005 * exp(0.083 * (50 + v)) / (1 + exp(0.057 * (50 + v)))
- xi = heav(v + 100) * 2.837 * (-1 + exp(0.04 * (77 + v))) / ((77 + v) * exp(0.04 * (35 + v)))
- beta_m = 0.08 * exp(-0.0909091 * v)
- beta_j = heav(-v - 40) * 0.1212 * exp(-0.01052 * v) / (1 + exp(-0.1378 * (40.14 + v))) + heav(v + 40) * 0.3 * exp(-2.535e-07 * v) / (1 + exp(-0.1 * (32 + v)))
- beta_h = heav(-v - 40) * (3.56 * exp(0.079 * v) + 310000 * exp(0.35 * v)) + heav(v + 40) * 1 / (0.13 * (1 + exp(-0.0900901 * (10.66 + v))))
- beta_f = 0.0065 * exp(-0.02 * (30 + v)) / (1 + exp(-0.2 * (30 + v)))
- kp = 1 / (1 + exp(0.167224 * (7.488 - v)))
- beta_d = 0.07 * exp(-0.017 * (44 + v)) / (1 + exp(0.05 * (44 + v)))
- beta_k1 = (0.49124 * exp(0.08032 * (5.476 - e_k1 + v)) + exp(0.06175 * (v - (594.31 + e_k1)))) / (1 + exp(-0.5143 * (4.753 + v - e_k1)))
- k1_inf = alpha_k1 / (alpha_k1 + beta_k1)
- beta_x = 0.0013 * exp(-0.06 * (20 + v)) / (1 + exp(-0.04 * (20 + v)))
- g_k = g_kmax * (0.185185 * ko)^0.5
- g_k1 = 0.6047 * (0.185185 * ko)^0.5
- i_na = g_na * m^3 * h * j * (v - e_na)
- i_si = 0.09 * d * f * (v - e_si)
- i_k = g_k * x * xi * (v - e_k)
- i_k1 = g_k1 * k1_inf * (v - e_k1)
- i_kp = g_kp * kp * (v - e_kp)
- i_b = g_b * (v - e_b)
- iapp = i_stim
- ina = i_na
- isi = i_si
- ik = i_k
- ik1 = i_k1
- ikp = i_kp
- iktot = i_k + i_k1 + i_kp
- t = time

Functions
- max(x, y) = {x if x > y; otherwise y}
- min(x, y) = {x if x < y; otherwise y}
- heav(x) = {0 if x < 0; 0.5 if x = 0; 1 if x > 0; otherwise 0}
- mod(x, y) = {x - y * ceiling(x / y) if x < 0 xor y < 0; otherwise x - y * floor(x / y)}

Parameters
r (r = 8314.0) = 8314; fara (fara = 96484.6) = 96484.6; temp (temp = 310.0) = 310; c (c = 1.0) = 1; v (v = -81.0) = -81; m (m = 0.0) = 0; h (h = 0.98) = 0.98; j (j = 0.99) = 0.99; d (d = 0.0) = 0; f (f = 1.0) = 1; x (x = 0.0) = 0; cai (cai = 0.0002) = 0.0002
nao (nao = 140.0) = 140; nai (nai = 18.0) = 18; ko (ko = 5.4) = 5.4; ki (ki = 145.0) = 145; cao (cao = 1.8) = 1.8; g_na (g_na = 23.0) = 23; g_kmax (g_kmax = 0.282) = 0.282; g_kp (g_kp = 0.0183) = 0.0183; g_bl (g_bl = 0.03921) = 0.03921; g_b (g_b = 0.03921) = 0.03921; e_na (e_na = 54.4) = 54.4; e_b (e_b = -59.87) = -59.87
e_b1 (e_b1 = -59.87) = -59.87; pr_nak (pr_nak = 0.01833) = 0.01833; period (period = 500) = 500; istim_mag (istim_mag = 8.0) = 8; istim_beg (istim_beg = 20.0) = 20; istim_dur (istim_dur = 5.0) = 5